# Carbon storage regulator (csrA, b2696, UniProt P69913)

Organism: Escherichia coli K-12 MG1655
General function: negative regulation of translational initiation
Specific function: Binds to mRNA to regulate post-transcriptional activity. Affects glycogen biosynthesis, gluconeogenesis, cell size and surface properties. Regulates glycogen synthesis under both aerobic and anaerobic conditions. Seems to accelerate the degradation of glg gene transcripts, potentially through selective RNA binding. Acts to inhibit interaction between the LetD protein and the A subunit of DNA gyrase. Also required for motility and flagellum biosynthesis through the post-transcriptional activation of flhDC expression. This involves binding to and stabilization of the flhDC message by CsrA. Binds to and reduces levels of probable diguanylate cyclases ycdT and ydeH.

## Gene Ontology
Function: mRNA 5'-UTR binding; mRNA catabolic process; negative regulation of glycogen biosynthetic process; negative regulation of translational initiation